tetramethyl-1,4-benzoquinone
organism not stated, Comparative Toxicogenomics Database, MeSH C511021

Interactions in context:
- tetramethyl-1,4-benzoquinone promotes the reaction [[XDH protein results in increased reduction of Nitric Oxide] which results in increased chemical synthesis of Nitrous Oxide] (PMID 19301825)
